Hypothetical inflammasome pathway activated by N
NLRP3 Inflammasome Activation in THP-1 Target Cells Triggered by Pathogenic Naegleria fowleri. Jong-Hyun Kim, et al. Infect Immun. 2016 Sep;84(9):2422-2428. PMC4995905, F8

Hypothetical inflammasome pathway activated by N. fowleri infection in target THP-1 cells, as postulated in this study. The NLRP3 inflammasome is activated in response to several stimuli from N. fowleri, such as NADPH oxidase, potassium efflux from the ion channel, lysosomal phagocytosis, and TLR. Finally, after this activation, the NLRP3 inflammasome triggers the processing and secretion of IL-1β in host cells.

Text mining of the figure suggests these Homo sapiens genes: DECR1, CTSA, CTSB, CTSC, CTSD, CTSE, CTSF, CTSG, CTSH, CTSK, CTSL, CTSO, CTSS, CTSV, CTSW, CTSZ, NLRP3, NFKB1, IL1R1, IL1B, STS, PYCARD
